# Loracarbef monohydrate
KEGG compound C08109

Properties
  Formula: C16H16ClN3O4. H2O
  Exact mass: 367.0935
  Mol weight: 367.78

Comment
  Same as: D00916

Cross-references
  CAS: 121961-22-6
  PubChem: 10309
  NIKKAJI: J2.765.404E
